Organism: Homo sapiens

Steps, following the curated links (steps without a link are placed after those that make their inputs):

Reaction 1: NICD4 binds RBPJ and MAML in the nucleus
In the nucleus, NICD4 forms a complex with RBPJ (CBF1, CSL) and MAML (mastermind) proteins MAML1, MAML2 or MAML3 (possibly also MAMLD1). NICD4:RBPJ:MAML complex activates transcription from RBPJ-binding promoter elements (Lin et al. 2002).
Besides NICD4, RBPJ and MAML, NOTCH4 coactivator complex likely includes other proteins, shown as components of the NOTCH1 coactivator complex. Since disruption of the RBPJ:NCOR corepressor and MAML-mediated recruitment of transcriptional activators has not been studied in the context of NICD4, it is not shown here. More details are available in the pathway Signaling by NOTCH1.
NOTCH4 does not alter DNA binding specificity of RBPJ (Del Bianco et al. 2010).
RBPJ + MAML + NOTCH4(1467-2003) -> NOTCH4 coactivator complex
Location: nucleoplasm
Where:
  MAML = any of MAML1, MAML2, MAML3, MAMLD1
  NOTCH4 coactivator complex = complex of RBPJ, MAML, NOTCH4(1467-2003)
References, PMID: 12386158, 21124806
Next: step 2, step 7, step 6, step 5

Reaction 2: NOTCH4 binds FLT4 gene promoter
The NOTCH4 coactivator complex, composed of NICD4 (NOTCH4 intracellular domain fragment), RBPJ (CSL) and one of mastermind proteins, MAML1, MAML2 or MAML3, binds to CSL response elements in the promoter of the FLT4 (VEGFR3) gene, encoding Vascular endothelial growth factor receptor-3 (Shawber et al. 2007).
FLT4 gene + NOTCH4 coactivator complex -> NOTCH4 coactivator complex:FLT4 gene
Location: nucleoplasm
Where:
  NOTCH4 coactivator complex:FLT4 gene = complex of FLT4 gene, NOTCH4 coactivator complex
References, PMID: 17948123
Next: step 3

Reaction 3: FLT4 gene expression is stimulated by NOTCH4
Transcription of the FLT4 (VEGFR3) gene, encoding Vascular endothelial growth factor receptor-3, is directly stimulated by the NOTCH4 co-activator complex (Shawber et al. 2007).
FLT4 gene [nucleoplasm] -> FLT4 [plasma membrane]
Activators (+): NOTCH4 coactivator complex:FLT4 gene [nucleoplasm] (active unit: NOTCH4 coactivator complex)
References, PMID: 17948123

Reaction 4: HEY2 gene expression is stimulated by NOTCH4
Increased NOTCH4 levels and activity correlate with increased HEY2 gene expression (Bargo et al. 2010, Simoes et al. 2015, Bonyadi Rad et al. 2016).
HEY2 gene -> HEY2
Location: nucleoplasm
Activators (+): NOTCH4 coactivator complex
References, PMID: 26387946, 20804727, 26801977

Reaction 5: HES5 gene expression is stimulated by NOTCH4
The NOTCH4 co-activator complex, composed of NICD4 (NOTCH4 intracellular domain), RBPJ (CSL) and one of mastermind proteins, MAML1, MAML2 or MAML3, stimulates transcription from the HES5 gene promoter. The highest level of transcriptional activation of HES5 by NOTCH4 is seen when MAML2 is overexpressed, compared to the other two MAML proteins (Lin et al. 2002).
HES5 gene -> HES5
Location: nucleoplasm
Activators (+): NOTCH4 coactivator complex
References, PMID: 12386158

Reaction 6: ACTA2 gene expression is stimulated by NOTCH1, NOTCH2 and NOTCH4
ACTA2 gene, encoding smooth muscle alpha actin, possesses several RBPJ (CSL) response elements in its promoter region. Transcription of ACTA2 is positively regulated by NOTCH1, NOTCH2 and NOTCH4 (Tang et al. 2008).
ACTA2 gene [nucleoplasm] -> ACTA2 [cytosol]
Activators (+): NOTCH1,NOTCH2,NOTCH4 coactivator complex [nucleoplasm]
Where:
  NOTCH1,NOTCH2,NOTCH4 coactivator complex = any of NOTCH1 Coactivator Complex, NOTCH2 Coactivator Complex, NOTCH4 coactivator complex
  NOTCH1 Coactivator Complex = complex of NICD1:RBPJ:SNW1, MAML, CREBBP, EP300, PCAF
  NICD1:RBPJ:SNW1 = complex of SNW1, RBPJ, NOTCH1(1754-2555)
  PCAF = any of KAT2B, KAT2A
  NOTCH2 Coactivator Complex = complex of NOTCH2(1697-2471), RBPJ, MAML
References, PMID: 18239137

Reaction 7: HES1 gene expression is stimulated by NOTCH4
NOTCH4 expression correlates with increased HES1 gene transcription in different cell types (Raafat et al. 2004, Lai et al. 2013, Simoes et al. 2015). A recombinant human NICD4 stimulates transcription from the recombinant human HES1-luciferase reporter construct (Raafat et al. 2004).
HES1 gene -> HES1
Location: nucleoplasm
Activators (+): NOTCH4 coactivator complex
References, PMID: 26387946, 23237809, 15531924

Reaction 8: HEY1 gene expression is stimulated by NOTCH4
Increased NOTCH4 levels correlate with increased HEY1 gene expression (Tsunematsu et al. 2004, Simoes et al. 2015, Bonyadi Rad et al. 2016, Fukusumi et al. 2018). NOTCH4-mediated upregulation of HEY1 in head and neck squamous cell carcinoma (HNSCC) is associated with epithelial-to-mesenchymal transition (EMT) phenotype (Fukusumi et al. 2018). In melanoma, however, HEY1 and HEY2 expression downstream of NOTCH4 is associated with mesenchymal-to-epithelial-like transition and reduced invasiveness (Bonyadi Rad et al. 2016).
HEY1 gene -> HEY1
Location: nucleoplasm
Activators (+): NOTCH4 coactivator complex
References, PMID: 26387946, 29146722, 26801977, 14672936

Reaction 9: NOTCH4 binds SMAD3
NOTCH4 intracellular domain fragment (NICD4) binds phosphorylated SMAD3 upon activation of TGF-beta signaling. (Sun et al. 2005, Grabias and Konstantopoulos 2013). NICD4 may also bind SMAD2 and SMAD4 (Sun et al. 2005). NICD4 promotes ubiquitination and proteasome-mediated degradation of SMAD3 through and unknown mechanism (Grabias and Konstantopoulos 2013) and inhibits transcription mediated by the heterotrimer of SMAD3, SMAD2 and SMAD4, thus negatively regulating TGF-beta signaling (Sun et al. 2005, Grabias and Konstantopoulos 2013).
p-2S-SMAD3 + NOTCH4(1467-2003) -> NICD4:p-S423,S425-SMAD3
Location: cytosol
Where:
  p-2S-SMAD3: with O-phospho-L-serine at 423, O-phospho-L-serine at 425
  NICD4:p-S423,S425-SMAD3 = complex of p-2S-SMAD3, NOTCH4(1467-2003)
References, PMID: 23576639, 16007227
Follows, from another pathway: Gamma-secretase cleaves NOTCH4

Genes (20): ACTA2, CREBBP, EP300, FLT4, HES1, HES5, HEY1, HEY2, KAT2A, KAT2B, MAML1, MAML2, MAML3, MAMLD1, NOTCH1, NOTCH2, NOTCH4, RBPJ, SMAD3, SNW1

These steps make up the pathway: NOTCH4 Intracellular Domain Regulates Transcription
Reactome R-HSA-9013695; GO: regulation of DNA-templated transcription (GO:0006355)

Parent pathway: Signaling by NOTCH4

In the nucleus, NOTCH4 intracellular domain fragment (NICD4) binds transcription factors RBPJ (CSL) and mastermind family members (MAML1, MAML2 or MAML3) to form the NOTCH4 co-activator complex (Lin et al. 2002). The NOTCH4 coactivator complex stimulates transcription of well-established NOTCH targets HES1, HES5, HEY1 and HEY2 in a cellular context-dependent manner (Lin et al. 2002, Raafat et al.2004, Tsunematsu et al. 2004, Bargo et al. 2010). NOTCH4 also stimulates transcription of the FLT4 (VEGFR3) gene, encoding vascular endothelial growth factor receptor-3 (Shawber et al. 2007) and ACTA2 gene, encoding smooth muscle alpha actin (Tang et al. 2008).
NICD4 inhibits TGF-beta-induced SMAD-mediated transcription via binding of NICD4 to TGF-beta activated SMAD3 (Sun et al. 2005, Grabias and Konstantopoulos 2013).
References, PMID: 12386158, 18239137, 23576639, 15531924, 17948123, 20804727, 14672936, 16007227